Causal activity model. Organism: Homo sapiens.

1. enzyme-substrate adaptor activity, enabled by MAGI3 [PMID 10748157]
Other statements:
- MAGI3 (active in tight junction) [PMID 10748157]

Gene products: MAGI3

Model: PMID:10748157 MAGI3 Hsap